DynA, Radical SAM enzyme (MITE MITE0000250; uniprot A0A1C0U7F5, genpept OCQ53858.1)

Cofactors: SAM, FeS
Cleavage of precursor peptide to mature dynobactin A by an unclustered (likely generic) protease.

Reaction 1: cyclization. Macrocyclization of DynB precursor peptide. Available information indicates that full leader peptide is required for substrate recognition.
  CC[C@H](C)[C@H](NC(=O)[C@H](CC(C)C)NC(=O)[C@H](C)NC(=O)[C@H](CCCCN)NC(=O)[C@H](CC(N)=O)NC(=O)[C@H](Cc1c[nH]c2ccccc12)NC(=O)[C@@H](NC(=O)[C@H](CCCCN)NC(=O)[C@H](CC(N)=O)NC(=O)[C@H](CCC(N)=O)NC(=O)[C@H](CO)NC(=O)[C@@H]1CCCN1C(=O)[C@H](CCCCN)NC(=O)[C@H](CO)NC(=O)[C@H](CC(C)C)NC(=O)[C@H](CCCCN)NC(=O)[C@H](CCCCN)NC(=O)[C@@H](N)CCSC)[C@@H](C)O)C(=O)N[C@@H](CC(=O)O)C(=O)N[C@@H](CS)C(=O)N[C@H](C(=O)NCC(=O)N[C@@H](CCCCN)C(=O)N[C@@H](CCCCN)C(=O)N[C@@H](CO)C(=O)N[C@@H](CC(N)=O)C(=O)N[C@@H](CO)C(=O)N[C@@H](CC(C)C)C(=O)N[C@@H](CCC(N)=O)C(=O)NCC(=O)N[C@@H](CCCCN)C(=O)N1CCC[C@H]1C(=O)N[C@H](C(=O)N[C@@H](CCCNC(=N)N)C(=O)N[C@@H](CO)C(=O)N[C@@H](CC(N)=O)C(=O)N[C@@H](CCCCN)C(=O)N[C@H](C(=O)N[C@@H](CCC(=O)O)C(=O)N[C@@H](CCCCN)C(=O)N[C@@H](CC(C)C)C(=O)N[C@H](C(=O)N[C@@H](CCC(N)=O)C(=O)N[C@@H](CO)C(=O)N[C@@H](C)C(=O)N[C@H](C(=O)N[C@H](C(=O)N1CCC[C@H]1C(=O)N[C@@H](CO)C(=O)N[C@@H](Cc1c[nH]c2ccccc12)C(=O)N[C@@H](CC(N)=O)C(=O)N[C@@H](CO)C(=O)N[C@@H](CC(N)=O)C(=O)N[C@H](C(=O)N[C@@H](Cc1c[nH]cn1)C(=O)N[C@@H](CO)C(=O)N[C@@H](Cc1ccc(O)cc1)C(=O)N[C@@H](CCCNC(=N)N)C(=O)N[C@@H](Cc1ccccc1)C(=O)O)C(C)C)[C@@H](C)CC)[C@@H](C)O)C(C)C)C(C)C)[C@@H](C)CC)C(C)C => CC[C@H](C)[C@H](NC(=O)[C@H](CC(C)C)NC(=O)[C@H](C)NC(=O)[C@H](CCCCN)NC(=O)[C@H](CC(N)=O)NC(=O)[C@H](Cc1c[nH]c2ccccc12)NC(=O)[C@@H](NC(=O)[C@H](CCCCN)NC(=O)[C@H](CC(N)=O)NC(=O)[C@H](CCC(N)=O)NC(=O)[C@H](CO)NC(=O)[C@@H]1CCCN1C(=O)[C@H](CCCCN)NC(=O)[C@H](CO)NC(=O)[C@H](CC(C)C)NC(=O)[C@H](CCCCN)NC(=O)[C@H](CCCCN)NC(=O)[C@@H](N)CCSC)[C@@H](C)O)C(=O)N[C@@H](CC(=O)O)C(=O)N[C@@H](CS)C(=O)N[C@H](C(=O)NCC(=O)N[C@@H](CCCCN)C(=O)N[C@@H](CCCCN)C(=O)N[C@@H](CO)C(=O)N[C@@H](CC(N)=O)C(=O)N[C@@H](CO)C(=O)N[C@@H](CC(C)C)C(=O)N[C@@H](CCC(N)=O)C(=O)NCC(=O)N[C@@H](CCCCN)C(=O)N1CCC[C@H]1C(=O)N[C@H](C(=O)N[C@@H](CCCNC(=N)N)C(=O)N[C@@H](CO)C(=O)N[C@@H](CC(N)=O)C(=O)N[C@@H](CCCCN)C(=O)N[C@H](C(=O)N[C@@H](CCC(=O)O)C(=O)N[C@@H](CCCCN)C(=O)N[C@@H](CC(C)C)C(=O)N[C@H](C(=O)N[C@@H](CCC(N)=O)C(=O)N[C@@H](CO)C(=O)N[C@@H](C)C(=O)N[C@H](C(=O)N[C@H](C(=O)N1CCC[C@H]1C(=O)N[C@@H](CO)C(=O)N[C@H]1Cc2c[nH]c3cc(ccc23)C(C(N)=O)[C@@H](C(=O)N[C@H](C(=O)N[C@H]2Cc3cn(cn3)C(c3ccc(O)cc3)[C@@H](C(=O)N[C@@H](CCCNC(=N)N)C(=O)N[C@@H](Cc3ccccc3)C(=O)O)NC(=O)[C@H](CO)NC2=O)C(C)C)NC(=O)[C@H](CO)NC(=O)[C@H](CC(N)=O)NC1=O)[C@@H](C)CC)[C@@H](C)O)C(C)C)C(C)C)[C@@H](C)CC)C(C)C (Macrocyclization of DynB precursor peptide into macrocyclized intermediate before cleavage to mature dynobactin A. ) [intermediate]
  reaction SMARTS: [#6:1]-[#6:2]-[#6:3](-[#6:5](-[#6:146](-[#7:148]-[#6:149](-[#6:154](-[#7:156]-[#6:157](-[#6:160](-[#7:162]-[#6:163](-[#6:469](-[#6:471])-[#6:470])-[#6:164](-[#7:166]-[#6:167]-[#6:168](-[#7:170]-[#6:171](-[#6:177](-[#7:179]-[#6:180](-[#6:186](-[#7:188]-[#6:189](-[#6:192](-[#7:194]-[#6:195](-[#6:200](-[#7:202]-[#6:203](-[#6:206](-[#7:208]-[#6:209](-[#6:214](-[#7:216]-[#6:217](-[#6:223](-[#7:225]-[#6:226]-[#6:227](-[#7:229]-[#6:230](-[#6:236](-[#7:238]1-[#6:242](-[#6:243](-[#7:245]-[#6:246](-[#6:465](-[#6:467]-[#6:468])-[#6:466])-[#6:247](-[#7:249]-[#6:250](-[#6:258](-[#7:260]-[#6:261](-[#6:264](-[#7:266]-[#6:267](-[#6:272](-[#7:274]-[#6:275](-[#6:281](-[#7:283]-[#6:284](-[#6:462](-[#6:464])-[#6:463])-[#6:285](-[#7:287]-[#6:288](-[#6:294](-[#7:296]-[#6:297](-[#6:303](-[#7:305]-[#6:306](-[#6:311](-[#7:313]-[#6:314](-[#6:459](-[#6:461])-[#6:460])-[#6:315](-[#7:317]-[#6:318](-[#6:324](-[#7:326]-[#6:327](-[#6:330](-[#7:332]-[#6:333](-[#6:335](-[#7:337]-[#6:338](-[#6:456](-[#8:458])-[#6:457])-[#6:339](-[#7:341]-[#6:342](-[#6:452](-[#6:454]-[#6:455])-[#6:453])-[#6:343](-[#7:345]2-[#6:349](-[#6:350](-[#7:352]-[#6:353](-[#6:356](-[#7:358]-[#6:359](-[#6:370](-[#7:372]-[#6:373](-[#6:378](-[#7:380]-[#6:381](-[#6:384](-[#7:386]-[#6:387](-[#6:392](-[#7:394]-[#6:395](-[#6:449](-[#6:451])-[#6:450])-[#6:396](-[#7:398]-[#6:399](-[#6:406](-[#7:408]-[#6:409](-[#6:412](-[#7:414]-[#6:415](-[#6:424](-[#7:426]-[#6:427](-[#6:435](-[#7:437]-[#6:438](-[#6:446](-[#8:448])=[#8:447])-[#6:439]-[#6:440]3:[#6:445]:[#6:444]:[#6:443]:[#6:442]:[#6:441]:3)=[#8:436])-[#6:428]-[#6:429]-[#6:430]-[#7:431]-[#6:432](-[#7:434])=[#7:433])=[#8:425])-[#6:416]-[#6:417]3:[#6:423]:[#6:422]:[#6:420](-[#8:421]):[#6:419]:[#6:418]:3)=[#8:413])-[#6:410]-[#8:411])=[#8:407])-[#6:400]-[#6:401]3:[#7:405]:[#6:404]:[#7:403]:[#6:402]:3)=[#8:397])=[#8:393])-[#6:388]-[#6:389](=[#8:391])-[#7:390])=[#8:385])-[#6:382]-[#8:383])=[#8:379])-[#6:374]-[#6:375](=[#8:377])-[#7:376])=[#8:371])-[#6:360]-[#6:361]3:[#6:369]4:[#6:364](:[#6:365]:[#6:366]:[#6:367]:[#6:368]:4):[#7:363]:[#6:362]:3)=[#8:357])-[#6:354]-[#8:355])=[#8:351])-[#6:348]-[#6:347]-[#6:346]-2)=[#8:344])=[#8:340])=[#8:336])-[#6:334])=[#8:331])-[#6:328]-[#8:329])=[#8:325])-[#6:319]-[#6:320]-[#6:321](=[#8:323])-[#7:322])=[#8:316])=[#8:312])-[#6:307]-[#6:308](-[#6:310])-[#6:309])=[#8:304])-[#6:298]-[#6:299]-[#6:300]-[#6:301]-[#7:302])=[#8:295])-[#6:289]-[#6:290]-[#6:291](-[#8:293])=[#8:292])=[#8:286])=[#8:282])-[#6:276]-[#6:277]-[#6:278]-[#6:279]-[#7:280])=[#8:273])-[#6:268]-[#6:269](=[#8:271])-[#7:270])=[#8:265])-[#6:262]-[#8:263])=[#8:259])-[#6:251]-[#6:252]-[#6:253]-[#7:254]-[#6:255](-[#7:257])=[#7:256])=[#8:248])=[#8:244])-[#6:241]-[#6:240]-[#6:239]-1)=[#8:237])-[#6:231]-[#6:232]-[#6:233]-[#6:234]-[#7:235])=[#8:228])=[#8:224])-[#6:218]-[#6:219]-[#6:220](=[#8:222])-[#7:221])=[#8:215])-[#6:210]-[#6:211](-[#6:213])-[#6:212])=[#8:207])-[#6:204]-[#8:205])=[#8:201])-[#6:196]-[#6:197](=[#8:199])-[#7:198])=[#8:193])-[#6:190]-[#8:191])=[#8:187])-[#6:181]-[#6:182]-[#6:183]-[#6:184]-[#7:185])=[#8:178])-[#6:172]-[#6:173]-[#6:174]-[#6:175]-[#7:176])=[#8:169])=[#8:165])=[#8:161])-[#6:158]-[#16:159])=[#8:155])-[#6:150]-[#6:151](-[#8:153])=[#8:152])=[#8:147])-[#7:6]-[#6:7](-[#6:9](-[#7:14]-[#6:15](-[#6:17](-[#7:19]-[#6:20](-[#6:22](-[#7:28]-[#6:29](-[#6:31](-[#7:36]-[#6:37](-[#6:39](-[#7:50]-[#6:51](-[#6:53](-[#6:143](-[#8:145])-[#6:144])-[#7:54]-[#6:55](-[#6:57](-[#7:63]-[#6:64](-[#6:66](-[#7:71]-[#6:72](-[#6:74](-[#7:80]-[#6:81](-[#6:83](-[#7:86]-[#6:87](-[#6:89]1-[#7:93](-[#6:94](-[#6:96](-[#7:102]-[#6:103](-[#6:105](-[#7:108]-[#6:109](-[#6:111](-[#7:116]-[#6:117](-[#6:119](-[#7:125]-[#6:126](-[#6:128](-[#7:134]-[#6:135](-[#6:137](-[#6:139]-[#6:140]-[#16:141]-[#6:142])-[#7:138])=[#8:136])-[#6:129]-[#6:130]-[#6:131]-[#6:132]-[#7:133])=[#8:127])-[#6:120]-[#6:121]-[#6:122]-[#6:123]-[#7:124])=[#8:118])-[#6:112]-[#6:113](-[#6:115])-[#6:114])=[#8:110])-[#6:106]-[#8:107])=[#8:104])-[#6:97]-[#6:98]-[#6:99]-[#6:100]-[#7:101])=[#8:95])-[#6:92]-[#6:91]-[#6:90]-1)=[#8:88])-[#6:84]-[#8:85])=[#8:82])-[#6:75]-[#6:76]-[#6:77](=[#8:79])-[#7:78])=[#8:73])-[#6:67]-[#6:68](=[#8:70])-[#7:69])=[#8:65])-[#6:58]-[#6:59]-[#6:60]-[#6:61]-[#7:62])=[#8:56])=[#8:52])-[#6:40]-[#6:41]1:[#6:49]2:[#6:44](:[#6:45]:[#6:46]:[#6:47]:[#6:48]:2):[#7:43]:[#6:42]:1)=[#8:38])-[#6:32]-[#6:33](=[#8:35])-[#7:34])=[#8:30])-[#6:23]-[#6:24]-[#6:25]-[#6:26]-[#7:27])=[#8:21])-[#6:18])=[#8:16])-[#6:10]-[#6:11](-[#6:13])-[#6:12])=[#8:8])-[#6:4]>>[#6:1]-[#6:2]-[#6:3](-[#6:5](-[#6:146](-[#7:148]-[#6:149](-[#6:154](-[#7:156]-[#6:157](-[#6:160](-[#7:162]-[#6:163](-[#6:469](-[#6:471])-[#6:470])-[#6:164](-[#7:166]-[#6:167]-[#6:168](-[#7:170]-[#6:171](-[#6:177](-[#7:179]-[#6:180](-[#6:186](-[#7:188]-[#6:189](-[#6:192](-[#7:194]-[#6:195](-[#6:200](-[#7:202]-[#6:203](-[#6:206](-[#7:208]-[#6:209](-[#6:214](-[#7:216]-[#6:217](-[#6:223](-[#7:225]-[#6:226]-[#6:227](-[#7:229]-[#6:230](-[#6:236](-[#7:238]1-[#6:242](-[#6:243](-[#7:245]-[#6:246](-[#6:465](-[#6:467]-[#6:468])-[#6:466])-[#6:247](-[#7:249]-[#6:250](-[#6:258](-[#7:260]-[#6:261](-[#6:264](-[#7:266]-[#6:267](-[#6:272](-[#7:274]-[#6:275](-[#6:281](-[#7:283]-[#6:284](-[#6:462](-[#6:464])-[#6:463])-[#6:285](-[#7:287]-[#6:288](-[#6:294](-[#7:296]-[#6:297](-[#6:303](-[#7:305]-[#6:306](-[#6:311](-[#7:313]-[#6:314](-[#6:459](-[#6:461])-[#6:460])-[#6:315](-[#7:317]-[#6:318](-[#6:324](-[#7:326]-[#6:327](-[#6:330](-[#7:332]-[#6:333](-[#6:335](-[#7:337]-[#6:338](-[#6:456](-[#8:458])-[#6:457])-[#6:339](-[#7:341]-[#6:342](-[#6:452](-[#6:454]-[#6:455])-[#6:453])-[#6:343](-[#7:345]2-[#6:349](-[#6:350](-[#7:352]-[#6:353](-[#6:356](-[#7:358]-[#6:359]3-[#6:370](-[#7:372]-[#6:373](-[#6:378](-[#7:380]-[#6:381](-[#6:384](-[#7:386]-[#6:387](-[#6:392](-[#7:394]-[#6:395](-[#6:449](-[#6:451])-[#6:450])-[#6:396](-[#7:398]-[#6:399]4-[#6:406](-[#7:408]-[#6:409](-[#6:412](-[#7:414]-[#6:415](-[#6:424](-[#7:426]-[#6:427](-[#6:435](-[#7:437]-[#6:438](-[#6:446](-[#8:448])=[#8:447])-[#6:439]-[#6:440]5:[#6:441]:[#6:442]:[#6:443]:[#6:444]:[#6:445]:5)=[#8:436])-[#6:428]-[#6:429]-[#6:430]-[#7:431]-[#6:432](-[#7:434])=[#7:433])=[#8:425])-[#6:416](-[#7:403]5:[#6:404]:[#7:405]:[#6:401](:[#6:402]:5)-[#6:400]-4)-[#6:417]4:[#6:423]:[#6:422]:[#6:420](-[#8:421]):[#6:419]:[#6:418]:4)=[#8:413])-[#6:410]-[#8:411])=[#8:407])=[#8:397])=[#8:393])-[#6:388](-[#6:366]4:[#6:367]:[#6:368]:[#6:369]5:[#6:364](:[#6:365]:4):[#7:363]:[#6:362]:[#6:361]:5-[#6:360]-3)-[#6:389](=[#8:391])-[#7:390])=[#8:385])-[#6:382]-[#8:383])=[#8:379])-[#6:374]-[#6:375](=[#8:377])-[#7:376])=[#8:371])=[#8:357])-[#6:354]-[#8:355])=[#8:351])-[#6:348]-[#6:347]-[#6:346]-2)=[#8:344])=[#8:340])=[#8:336])-[#6:334])=[#8:331])-[#6:328]-[#8:329])=[#8:325])-[#6:319]-[#6:320]-[#6:321](=[#8:323])-[#7:322])=[#8:316])=[#8:312])-[#6:307]-[#6:308](-[#6:309])-[#6:310])=[#8:304])-[#6:298]-[#6:299]-[#6:300]-[#6:301]-[#7:302])=[#8:295])-[#6:289]-[#6:290]-[#6:291](-[#8:293])=[#8:292])=[#8:286])=[#8:282])-[#6:276]-[#6:277]-[#6:278]-[#6:279]-[#7:280])=[#8:273])-[#6:268]-[#6:269](=[#8:271])-[#7:270])=[#8:265])-[#6:262]-[#8:263])=[#8:259])-[#6:251]-[#6:252]-[#6:253]-[#7:254]-[#6:255](-[#7:257])=[#7:256])=[#8:248])=[#8:244])-[#6:241]-[#6:240]-[#6:239]-1)=[#8:237])-[#6:231]-[#6:232]-[#6:233]-[#6:234]-[#7:235])=[#8:228])=[#8:224])-[#6:218]-[#6:219]-[#6:220](=[#8:222])-[#7:221])=[#8:215])-[#6:210]-[#6:211](-[#6:212])-[#6:213])=[#8:207])-[#6:204]-[#8:205])=[#8:201])-[#6:196]-[#6:197](=[#8:199])-[#7:198])=[#8:193])-[#6:190]-[#8:191])=[#8:187])-[#6:181]-[#6:182]-[#6:183]-[#6:184]-[#7:185])=[#8:178])-[#6:172]-[#6:173]-[#6:174]-[#6:175]-[#7:176])=[#8:169])=[#8:165])=[#8:161])-[#6:158]-[#16:159])=[#8:155])-[#6:150]-[#6:151](-[#8:153])=[#8:152])=[#8:147])-[#7:6]-[#6:7](-[#6:9](-[#7:14]-[#6:15](-[#6:17](-[#7:19]-[#6:20](-[#6:22](-[#7:28]-[#6:29](-[#6:31](-[#7:36]-[#6:37](-[#6:39](-[#7:50]-[#6:51](-[#6:53](-[#6:143](-[#8:145])-[#6:144])-[#7:54]-[#6:55](-[#6:57](-[#7:63]-[#6:64](-[#6:66](-[#7:71]-[#6:72](-[#6:74](-[#7:80]-[#6:81](-[#6:83](-[#7:86]-[#6:87](-[#6:89]1-[#7:93](-[#6:94](-[#6:96](-[#7:102]-[#6:103](-[#6:105](-[#7:108]-[#6:109](-[#6:111](-[#7:116]-[#6:117](-[#6:119](-[#7:125]-[#6:126](-[#6:128](-[#7:134]-[#6:135](-[#6:137](-[#6:139]-[#6:140]-[#16:141]-[#6:142])-[#7:138])=[#8:136])-[#6:129]-[#6:130]-[#6:131]-[#6:132]-[#7:133])=[#8:127])-[#6:120]-[#6:121]-[#6:122]-[#6:123]-[#7:124])=[#8:118])-[#6:112]-[#6:113](-[#6:114])-[#6:115])=[#8:110])-[#6:106]-[#8:107])=[#8:104])-[#6:97]-[#6:98]-[#6:99]-[#6:100]-[#7:101])=[#8:95])-[#6:92]-[#6:91]-[#6:90]-1)=[#8:88])-[#6:84]-[#8:85])=[#8:82])-[#6:75]-[#6:76]-[#6:77](=[#8:79])-[#7:78])=[#8:73])-[#6:67]-[#6:68](=[#8:70])-[#7:69])=[#8:65])-[#6:58]-[#6:59]-[#6:60]-[#6:61]-[#7:62])=[#8:56])=[#8:52])-[#6:40]-[#6:41]1:[#6:49]2:[#6:44](:[#6:45]:[#6:46]:[#6:47]:[#6:48]:2):[#7:43]:[#6:42]:1)=[#8:38])-[#6:32]-[#6:33](=[#8:35])-[#7:34])=[#8:30])-[#6:23]-[#6:24]-[#6:25]-[#6:26]-[#7:27])=[#8:21])-[#6:18])=[#8:16])-[#6:10]-[#6:11](-[#6:12])-[#6:13])=[#8:8])-[#6:4]
  evidence: Heterologous expression, In vitro assay; doi:10.1021/jacs.4c10425, doi:10.31635/ccschem.024.202404983

References: doi:10.1021/jacs.4c10425, doi:10.31635/ccschem.024.202404983